Ortholog: alginate O-acetyltransferase complex protein AlgJ
KEGG ortholog K19295
Symbol: algJ

[Pathways]
Exopolysaccharide biosynthesis (map00543)

[Genes in model organisms]
Pseudomonas aeruginosa PAO1: algJ

[References]
Franklin MJ and Ohman DE. Identification of algI and algJ in the Pseudomonas aeruginosa alginate biosynthetic gene cluster which are required for alginate O acetylation. J Bacteriol 178:2186-95 (1996) PMID:8636017
